Protein: H2AC11 (H2A clustered histone 11)
Species: Homo sapiens
Database: PhosphoSitePlus regulatory sites
Protein type: DNA-binding
UniProt: P0C0S8

Modified sites with a known effect (13):
- S1 phosphorylation: _______sGRGKQGG | domain Histone | function: activity, inhibited | process: transcription, inhibited | PMID 15010469
- K5 acetylation: ___SGRGkQGGKARA | domain Histone | function: ubiquitination | PMID 29643390
- K9 acetylation: GRGKQGGkARAKAKT | domain Histone | function: ubiquitination | process: transcription, altered | PMID 17560255; 29643390
- K13 ubiquitylation: QGGKARAkAKTRSSR | domain Histone | function: molecular association, regulation; intracellular localization | process: DNA repair, induced | protein binding: UBA52 (induced); RPS27A (induced) | PMID 22980979; 29167269; 32424115; 37451480
- K13 acetylation: QGGKARAkAKTRSSR | domain Histone | function: molecular association, regulation; ubiquitination | protein binding: polybromo 1 (induced) | PMID 20368734; 29643390
- K15 acetylation: GKARAKAkTRSSRAG | domain Histone | function: ubiquitination; intracellular localization | process: cell cycle regulation; DNA repair, induced | PMID 27153538; 29643390
- K15 ubiquitylation: GKARAKAkTRSSRAG | domain Histone | function: molecular association, regulation; intracellular localization | process: DNA repair, induced | protein binding: UBA52 (induced); 53BP1 (induced); RPS27A (induced) | PMID 22980979; 29167269; 33188174; 37451480
- R29 dimethylation: GLQFPVGrVHRLLRK | domain Histone | process: transcription, inhibited | PMID 21774791
- Y57 phosphorylation: YLAAVLEyLTAEILE | domain Histone | process: carcinogenesis, inhibited; cell growth, inhibited; apoptosis, induced; cell motility, inhibited | PMID 34532094
- Q104 methylation: LGKVTIAqGGVLPNI | process: transcription, induced | PMID 30540930
- K118 ubiquitylation: IQAVLLPkKTESHHK | domain Histone_H2A_C | function: methylation; enzymatic activity, inhibited | process: cell cycle regulation; carcinogenesis, induced; carcinogenesis, inhibited; cell growth, inhibited; DNA repair, induced; cell growth, induced; chromatin organization, altered; transcription, inhibited | note: Overexpressed H2A rescuing DNA replication in Mdm4-depleted WT cells, but not in K118,119R mutant cells | PMID 20543557; 23238014; 24019522; 24292684; 25578731; 32427989
- K119 ubiquitylation: QAVLLPKkTESHHKA | domain Histone_H2A_C | function: molecular association, regulation; ubiquitination; intracellular localization | process: cell differentiation, inhibited; cell cycle regulation; carcinogenesis, induced; cell motility, induced; cell growth, inhibited; DNA repair, induced; autophagy, induced; chromatin organization, altered; cell growth, induced; apoptosis, inhibited; cytoskeletal reorganization; transcription, inhibited | other binding: DNA (induced) | note: BMI1 directly binds to the promoter region of SIK1and promotes monoubiquitination of histone H2A.1K119, and inhibits H3K4me BMI1 inhibits SIK1 increasing proliferation and metastasis | PMID 15386022; 15525528; 16702407; 19503595; 19791798; 25578731; 26416890; 26738589; 27716482; 28029659; 28073915; 29402932; 29765032; 30992312; 32127645; 32427989; 32571933; 33328315; 35346195
- T120 phosphorylation: AVLLPKKtESHHKAK | domain Histone_H2A_C | function: molecular association, regulation; intracellular localization | process: cell cycle regulation; carcinogenesis, induced; cell growth, induced; chromatin organization, altered; transcription, induced; transcription, inhibited | protein binding: SGO1 (induced) | other binding: DNA (induced) | PMID 20929775; 24055156; 26190260; 26399325; 27716482; 30112853; 34312968; 34925867
